A compound

Properties
- Formula: C7H13N3O3R2

Reactions
- Protein lysine + 2-Oxoglutarate + Oxygen <=> this compound + Succinate + CO2 (R12315, EC 1.14.11.63)

This compound is [Protein]-(3S)-3-hydroxy-L-lysine.
KEGG compound C22076

Comment
- Generic compound in reaction hierarchy

Cross-references
- PubChem: 384585135
